Organism: Mus musculus

Receptors in cell-cell communication lists:
- Bmpr2 (Bone morphogenetic protein receptor type-2): listed by Baccin 2020, Cain 2020, CellTalkDB, ConnectomeDB2025, Ding 2016, NicheNet v1, OmniPath ligrecextra, Skelly 2018, Yuzwa 2016; inferred from the human pair; stimulation; Cytokine; secreted ligand; curators' verdict: correct; PMID 17472960, 28126904, 7644468, 7673243, 8006002, 21071413, 16446785, 8702914, 12045205, 23331499
- Bmpr1a (Bone morphogenetic protein receptor type-1A): listed by Baccin 2020, Cain 2020, CellTalkDB, ConnectomeDB2025, NicheNet v1, OmniPath ligrecextra, Skelly 2018, Yuzwa 2016; inferred from the human pair; stimulation; Cytokine; secreted ligand; curators' verdict: correct; PMID 7750489, 11241215, 28126904, 8006002, 7644468, 21054789, 16189514, 20860622, 8702914, 26330344
- Bmpr1b (Bone morphogenetic protein receptor type-1B): listed by Baccin 2020, Cain 2020, CellTalkDB, ConnectomeDB2025, NicheNet v1, OmniPath ligrecextra, Skelly 2018, Yuzwa 2016; stimulation; Cytokine; secreted ligand; curators' verdict: not expressed; PMID 7750489, 11282024, 7811286, 8006002, 8702914
- Acvr1 (Activin receptor type-1): listed by Baccin 2020, Cain 2020, ConnectomeDB2025, Ding 2016, NicheNet v1, OmniPath ligrecextra, Skelly 2018; inferred from the human pair; stimulation; Cytokine; secreted ligand; curators' verdict: correct; PMID 21102460, 20959140
- Acvr2a (Activin receptor type-2A): listed by Baccin 2020, Cain 2020, CellTalkDB, ConnectomeDB2025, NicheNet v1, OmniPath ligrecextra, Skelly 2018; inferred from the human pair; stimulation; Cytokine; secreted ligand; curators' verdict: correct; PMID 17472960, 28126904, 20959140
- Hjv (Hemojuvelin): listed by Cain 2020, CellTalkDB, ConnectomeDB2025, OmniPath ligrecextra, Skelly 2018; inferred from the human pair; PMID 18997172, 18326817, 23029472
- Acvr2b (Activin receptor type-2B): listed by Cain 2020, NicheNet v1, OmniPath ligrecextra, Skelly 2018; stimulation
- Bmpr1a+Bmpr2: listed by CellChatDB v2, LIANA mouse consensus; BMP signalling; secreted signaling; KEGG: mmu04350; PMID 26893264
- Bmpr1b+Bmpr2: listed by CellChatDB v2, LIANA mouse consensus; BMP signalling; secreted signaling; KEGG: mmu04350; PMID 26893264
- Musk (Muscle, skeletal receptor tyrosine-protein kinase): listed by CellTalkDB, ConnectomeDB2025; inferred from the human pair; PMID 27601729
- Rgmb (Repulsive guidance molecule B): listed by ConnectomeDB2025, LIANA mouse consensus; inferred from the human pair; PMID 15671031, 23029472
- Acvr2a+Bmpr1a: listed by LIANA mouse consensus
- Acvr2a+Bmpr1b: listed by LIANA mouse consensus
- Acvr2b+Bmpr1a: listed by LIANA mouse consensus
- Acvr2b+Bmpr1b: listed by LIANA mouse consensus
- Acvrl1 (Activin receptor type-1-like): listed by OmniPath ligrecextra; stimulation
- Bmpr1a+Acvr2a: listed by CellChatDB v2; BMP signalling; secreted signaling; KEGG: mmu04350; PMID 26893264
- Bmpr1a+Acvr2b: listed by CellChatDB v2; BMP signalling; secreted signaling; KEGG: mmu04350; PMID 26893264
- Bmpr1b+Acvr2a: listed by CellChatDB v2; BMP signalling; secreted signaling; KEGG: mmu04350; PMID 26893264
- Bmpr1b+Acvr2b: listed by CellChatDB v2; BMP signalling; secreted signaling; KEGG: mmu04350; PMID 26893264
- Cdcp1 (CUB domain-containing protein 1): listed by ConnectomeDB2025; inferred from the human pair; PMID 31302030
- Cfc1 (Cryptic protein): listed by LIANA mouse consensus
- Fgfr1 (Fibroblast growth factor receptor 1): listed by NicheNet v1; predicted
- Fgfr2 (Fibroblast growth factor receptor 2): listed by NicheNet v1; predicted
- Fgfr3 (Fibroblast growth factor receptor 3): listed by NicheNet v1; predicted
- Fgfr4 (Fibroblast growth factor receptor 4): listed by NicheNet v1; predicted
- Grem2 (Gremlin-2): listed by LIANA mouse consensus
- Lrp6 (Low-density lipoprotein receptor-related protein 6): listed by LIANA mouse consensus
- Notch1 (Neurogenic locus notch homolog protein 1): listed by NicheNet v1; predicted
- Rgma (Repulsive guidance molecule A): listed by ConnectomeDB2025; inferred from the human pair; PMID 23029472
- Tsku (Tsukushi): listed by NicheNet v1; predicted

Ligand: Bmp4
Protein name: Bone morphogenetic protein 4